UBL5: pathway-derived functional interactions
Reactome functional interaction network. Organism: Homo sapiens.

- UBL5 acts on [catalysis, shared input] AQR, BCAS2, BUD31, CCDC12, CDC5L, CRNKL1, CTNNBL1, CWC15, CWC22, CWC27, DHX16, EIF4A3, GPKOW, HSPA8, ISY1, PLRG1, PPIE, PPIL1, PPIL2, PPIL3, PRCC, PRPF19, RBM22, RNF113A, SNW1, XAB2, ZNF830.
- UBL5 acts on and is acted on by [catalysis, same complex, shared input] PQBP1, WBP11.
- UBL5 is acted on by [catalysis, same complex, shared input] ALYREF, CDC40, CHERP, DDX23, DDX39B, DDX42, DDX46, DDX5, DHX15, DHX9, EFTUD2, FUS, GTF2F1, GTF2F2, HNRNPA1, HNRNPA2B1, HNRNPA3, HNRNPC, HNRNPD, HNRNPF, HNRNPH1, HNRNPH2, HNRNPK, HNRNPL, HNRNPM, HNRNPR, HNRNPU, IK, MTREX, NCBP1, NCBP2, PCBP1, PCBP2, PHF5A, POLR2A, POLR2B, POLR2C, POLR2D, POLR2E, POLR2F, POLR2G, POLR2H, POLR2I, POLR2J, POLR2K, POLR2L, PRPF6, PRPF8, PTBP1, PUF60, RBM10, RBM17, RBMX, SF3A1, SF3A2, SF3A3, SF3B1, SF3B2, SF3B3, SF3B4, SF3B5, SF3B6, SMNDC1, SMU1, SNRNP200, SNRNP40, SNRPA1, SNRPB, SNRPB2, SNRPD1, SNRPD2, SNRPD3, SNRPE, SNRPF, SNRPG, SNRPN, SRRM1, SRRM2, SRRT, SRSF1, SRSF10, SRSF11, SRSF12, SRSF2, SRSF3, SRSF4, SRSF5, SRSF6, SRSF7, SRSF8, SRSF9, TCERG1, TRA2B, TXNL4A, U2AF1, U2AF1L4, U2AF2, U2SURP, YBX1.
- UBL5 is acted on by [catalysis, shared input] LSM2, LSM3, LSM4, LSM5, LSM6, LSM7, LSM8, PPIH, PRP4K, PRPF3, PRPF31, PRPF4, PRPF40A, RBM25, RBM39, RBM42, RBM5, SART1, SNRNP27, SNRNP70, SNRPA, SNRPC, SNU13, USP39.
- UBL5 is functionally linked, without direction, to [same complex, shared input] ACIN1, BUD13, MFAP1, PNN, PRPF38A, RBMX2, RNPS1, SAP18, SNIP1, WBP4, ZMAT2.